Pathway: L-tryptophan biosynthesis
Organism: Ruegeria sp. (strain TM1040) (Silicibacter sp.)

Class: Amino-acid biosynthesis

Sub-pathway: L-tryptophan from chorismate
Step 2 of 5: Anthranilate phosphoribosyltransferase, gene trpD (TM1040_1140), UniProt Q1GHJ3, EC 2.4.2.18
  N-(5-phospho-beta-D-ribosyl)anthranilate + diphosphate = 5-phospho-alpha-D-ribose 1-diphosphate + anthranilate [RHEA:11768]
  Cofactors: Mg(2+)
  Function: Catalyzes the transfer of the phosphoribosyl group of 5-phosphorylribose-1-pyrophosphate (PRPP) to anthranilate to yield N-(5'-phosphoribosyl)-anthranilate (PRA).
  Evidence for the pathway: by sequence model
Step 3 of 5: N-(5'-phosphoribosyl)anthranilate isomerase, gene trpF (TM1040_0204), UniProt Q1GK79, EC 5.3.1.24
  N-(5-phospho-beta-D-ribosyl)anthranilate = 1-(2-carboxyphenylamino)-1-deoxy-D-ribulose 5-phosphate [RHEA:21540]
  Evidence for the pathway: by sequence model
Step 5 of 5: Tryptophan synthase beta chain, gene trpB (TM1040_0206), UniProt Q1GK77, EC 4.2.1.20
  (1S,2R)-1-C-(indol-3-yl)glycerol 3-phosphate + L-serine = D-glyceraldehyde 3-phosphate + L-tryptophan + H2O [RHEA:10532]
  Cofactors: pyridoxal 5'-phosphate
  Function: The beta subunit is responsible for the synthesis of L-tryptophan from indole and L-serine.
  Evidence for the pathway: by sequence model
